Curated chemical-gene interactions, Comparative Toxicogenomics Database
Organism: organism not stated

Interactions in context:
- TNFRSF1A protein inhibits the reaction [the compound results in increased expression of PSMA3 mRNA] (PMID 18801959)

Compound: Monocrotaline (MeSH D016686)
